Organism: Arabidopsis thaliana
EC: 1.14.-.-

Reactions catalysed:
Glucobrassicin => 4-hydroxy-3-indolylmethyl-glucosinolate

Function:
Involved in indole glucosinolate biosynthesis. Catalyzes hydroxylation reactions of the glucosinolate indole ring. Converts indol-3-yl-methylglucosinolate (I3M) to 4-hydroxy-indol-3-yl-methylglucosinolate (4OH-I3M) and/or 1-hydroxy-indol-3-yl-methylglucosinolate (1OH-I3M) intermediates. These hydroxy intermediates are converted to 4-methoxy-indol-3-yl-methylglucosinolate (4MO-I3M) and 1-methoxy-indol-3-yl-methylglucosinolate (1MO-I3M) by indole glucosinolate methyltransferase 1 and 2 (IGMT1 and IGMT2).

Enzyme or complex: Cytochrome P450 81F1 (CYP81F1, UniProt O65790)